Data on one enzyme class from the literature (BRENDA) (part 2 of 3)
Reaction: ATP + UDP-N-acetyl-alpha-D-muramoyl-L-alanine + D-glutamate = ADP + phosphate + UDP-N-acetyl-alpha-D-muramoyl-L-alanyl-D-glutamate

Ki:
- 0.0058 mM for 4-[([6-[(4-cyano-2-fluorobenzyl)oxy]naphthalen-2-yl]sulfonyl)amino]benzene-1,3-dicarboxylic acid (pH 8.6, 37°C); Escherichia coli [Sosic 2011]
- 0.026 mM for 2-[([6-[(4-cyano-2-fluorobenzyl)oxy]naphthalen-2-yl]sulfonyl)amino]benzene-1,4-dicarboxylic acid (pH 8.6, 37°C); Escherichia coli [Sosic 2011]
- 0.032 mM for 2-[([6-[(4-cyano-2-fluorobenzyl)oxy]naphthalen-2-yl]sulfonyl)amino]-5-hydroxybenzoic acid (pH 8.6, 37°C); Escherichia coli [Sosic 2011]
- 0.125 mM for 4-[([6-[(4-cyano-2-fluorobenzyl)oxy]naphthalen-2-yl]sulfonyl)amino]cyclohexane-1,3-dicarboxylic acid (pH 8.6, 37°C); Escherichia coli [Sosic 2011]
- 0.24 mM for N-(6-butoxy-naphthalene-2-sulfonyl)-D-glutamic acid (versus D-Glu); Escherichia coli [Kotnik 2007]
- 0.71 mM for N-(6-butoxy-naphthalene-2-sulfonyl)-D-glutamic acid (versus UDP-N-acetylmuramoyl-L-Ala); Escherichia coli [Kotnik 2007]
- 0.87 mM for N-(6-butoxy-naphthalene-2-sulfonyl)-L-glutamic acid (versus D-Glu); Escherichia coli [Kotnik 2007]
- 1.66 mM for N-(6-butoxy-naphthalene-2-sulfonyl)-D-glutamic acid (versus ATP); Escherichia coli [Kotnik 2007]
- 15 mM for HLPTSSLFDTTG; Pseudomonas aeruginosa [Paradis-Bleau 2006]
- 2.13 mM for N-(6-butoxy-naphthalene-2-sulfonyl)-L-glutamic acid (versus UDP-N-acetylmuramoyl-L-Ala); Escherichia coli [Kotnik 2007]
- 4 mM for RPTHSPI; Pseudomonas aeruginosa [Paradis-Bleau 2006]

IC50:
- peptides are synthesized from consensus sequences to evaluate their inhibitory potential against the essential MurD enzyme. The C-7-C mers MurDp1 gives a decrease of MurD ATPase activity with a significant IC50 value of 4 mM. The 12 mers MurDp2 inhibits MurD with an IC50 value of 15 mM; Pseudomonas aeruginosa [Paradis-Bleau 2006]
- 0.003 mM for (R,Z)-2-(3-((2-carboxy-N-(4-((4-oxo-2-thioxothiazolidin-5-ylidene)-methyl)phenyl)acetamido)methyl)benzamido)pentanedioic acid (pH not specified in the publication, temperature not specified in the publication. Malachite green assay in presence of 0.01% Triton X-100); Escherichia coli [Tomasic 2011b]
- 0.005 mM for (R,Z)-2-(3-((1-carboxy-N-(4-((4-oxo-2-thioxothiazolidin-5-ylidene)-methyl)phenyl)formamido)methyl)benzamido)pentanedioic acid (pH not specified in the publication, temperature not specified in the publication. Malachite green assay in presence of 0.01% Triton X-100); Escherichia coli [Tomasic 2011b]
- 0.007 mM for (R,Z)-2-(3-((3-carboxy-N-(4-((4-oxo-2-thioxothiazolidin-5-ylidene)-methyl)phenyl)propanamido)methyl)benzamido)pentanedioic acid (pH not specified in the publication, temperature not specified in the publication. Malachite green assay in presence of 0.01% Triton X-100); Escherichia coli [Tomasic 2011b]
- 0.0084 mM for 4-[([6-[(4-cyano-2-fluorobenzyl)oxy]naphthalen-2-yl]sulfonyl)amino]benzene-1,3-dicarboxylic acid (pH 8.6, 37°C); Escherichia coli [Sosic 2011]
- 0.01 mM for (2S)-2-[((4-[(Z)-(4-oxo-2-thioxo-1,3-thiazolidin-5-ylidene)methyl]phenyl)carbonyl)amino]pentanedioic acid (pH not specified in the publication, temperature not specified in the publication); Escherichia coli [Tomasic 2011a]
- 0.01 mM for 2,3,4,5-tetrabromo-6-(3,6-dihydroxy-9H-xanthen-9-yl)benzoic acid (pH 8.0, 37°C); Escherichia coli [Turk 2009]
- 0.015 mM for N-(3-[[(carboxyacetyl)[4-[(Z)-(2,4-dioxo-1,3-thiazolidin-5-ylidene)methyl]phenyl]amino]methyl]benzoyl)-D-glutamic acid (pH not specified in the publication, temperature not specified in the publication. Malachite green assay in presence of 0.01% Triton X-100); Escherichia coli [Tomasic 2011b]
- 0.03 mM for 3-bromo-N-(4-([2-(2-naphthylsulfonyl)hydrazono]methyl)phenyl)benzamide (pH 8.0, 37°C); Escherichia coli [Frlan 2008]
- 0.038 mM for 2-[([6-[(4-cyano-2-fluorobenzyl)oxy]naphthalen-2-yl]sulfonyl)amino]benzene-1,4-dicarboxylic acid (pH 8.6, 37°C); Escherichia coli [Sosic 2011]
- 0.045 mM for (2R)-2-[((4-[(Z)-(4-oxo-2-thioxo-1,3-thiazolidin-5-ylidene)methyl]phenyl)carbonyl)amino]pentanedioic acid (pH not specified in the publication, temperature not specified in the publication); Escherichia coli [Tomasic 2011a]
- 0.045 mM for (R,Z)-2-(3-((4-((4-oxo-2-thioxothiazolidin-5-ylidene)methyl)phenylamino)methyl)benzamido)pentanedioic acid (pH 8.0, 37°C); Escherichia coli [Zidar 2010]
- 0.045 mM for N-(4-([2-(2-naphthylsulfonyl)hydrazono]methyl)phenyl)-2-nitrobenzamide (pH 8.0, 37°C); Escherichia coli [Frlan 2008]
- 0.046 mM for 2-[([6-[(4-cyano-2-fluorobenzyl)oxy]naphthalen-2-yl]sulfonyl)amino]-5-hydroxybenzoic acid (pH 8.6, 37°C); Escherichia coli [Sosic 2011]
- 0.055 mM for 2-bromo-N-(4-([2-(2-naphthylsulfonyl)hydrazono]methyl)phenyl)benzamide (pH 8.0, 37°C); Escherichia coli [Frlan 2008]
- 0.062 mM for N'-((2-[(4-cyanobenzyl)oxy]phenyl)methylidene)-2-naphthalenesulfonohydrazide (pH 8.0, 37°C); Escherichia coli [Frlan 2008]
- 0.07 mM for N'-((2-[(2-nitrobenzyl)oxy]phenyl)methylidene)-2-naphthalenesulfonohydrazide (pH 8.0, 37°C); Escherichia coli [Frlan 2008]
- 0.074 mM for 2-([2-(2-naphthylsulfonyl)hydrazono)methyl]phenyl 4-nitrobenzenesulfonate (pH 8.0, 37°C); Escherichia coli [Frlan 2008]
- 0.085 mM for (R,Z)-2-(3-((4-((2,4-dioxothiazolidin-5-ylidene)methyl)phenylamino)methyl)benzamido)pentanedioic acid (pH 8.0, 37°C); Escherichia coli [Zidar 2010]
- 0.089 mM for (2R)-2-[((3-[(Z)-(4-oxo-2-thioxo-1,3-thiazolidin-5-ylidene)methyl]phenyl)carbonyl)amino]pentanedioic acid (pH not specified in the publication, temperature not specified in the publication); Escherichia coli [Tomasic 2011a]
- 0.105 mM for (2R)-2-[[(7-(4-cyanobenzyloxy)naphthalen-2-yl)sulfonyl]amino]pentanedioic acid; Escherichia coli [Simcic 2009, Perdih 2009]
- 0.105 mM for 3-([[(5-amino-1,3,4-thiadiazol-2-yl)sulfanyl]acetyl]amino)-4-methylbenzoic acid (37°C); Escherichia coli [Kristan 2009]
- 0.132 mM for (2R)-2-[[(7-(3-phenylpropoxy)naphthalen-2-yl)sulfonyl]amino]pentanedioic acid; Escherichia coli [Simcic 2009]
- 0.14 mM for HSSWYIQHFPPL (pH 8.0, 37°C); Escherichia coli [Bratkovic 2008]
- 0.17 mM for (2R)-2-[[(7-pentoxynaphthalen-2-yl)sulfonyl]amino]pentanedioic acid; Escherichia coli [Perdih 2009]
- 0.177 mM for beta,gamma-methyleneadenosine 5'-triphosphate (37°C); Escherichia coli [Kristan 2009]
- 0.18 mM for (2R)-2-[[(7-butoxynaphthalen-2-yl)sulfonyl]amino]pentanedioic acid; Escherichia coli [Simcic 2009]
- 0.182 mM for 4-[([6-[(4-cyano-2-fluorobenzyl)oxy]naphthalen-2-yl]sulfonyl)amino]cyclohexane-1,3-dicarboxylic acid (pH 8.6, 37°C); Escherichia coli [Sosic 2011]
- 0.192 mM for (2R)-2-[[(7-(2-ethoxy-2-oxoethoxy)naphthalen-2-yl)sulfonyl]amino]pentanedioic acid; Escherichia coli [Simcic 2009]
- 0.239 mM for (2R)-2-[[(7-benzyloxynaphthalen-2-yl)sulfonyl]amino]pentanedioic acid; Escherichia coli [Perdih 2009]
- 0.252 mM for N-[2-fluoro-5-[([4-[(Z)-(4-oxo-2-thioxo-1,3-thiazolidin-5-ylidene)methyl]phenyl]amino)methyl]benzoyl]-D-glutamic acid (pH not specified in the publication, temperature not specified in the publication. Malachite green assay in presence of 0.01% Triton X-100); Escherichia coli [Tomasic 2011b]
- 0.28 mM for N-(6-butoxy-naphthalene-2-sulfonyl)-D-glutamic acid; Escherichia coli [Kotnik 2007]
- 0.62 mM for CSAWSNKFC (pH 8.0, 37°C); Escherichia coli [Bratkovic 2008]
- 0.71 mM for N-(6-butoxy-naphthalene-2-sulfonyl)-L-glutamic acid; Escherichia coli [Kotnik 2007]
- 1.5 mM for CPAHWPHPC (pH 8.0, 37°C); Escherichia coli [Bratkovic 2008]
- 15 mM for RPTHSPI (peptides are synthesized from consensus sequences to evaluate their inhibitory potential against the essential MurD enzyme. The C-7-C mers MurDp1 (RPTHSPI) gives a decrease of MurD ATPase activity with a significant IC50 value of 4 mM. The 12 mers MurDp2); Pseudomonas aeruginosa [Paradis-Bleau 2006]

KM:
- ordered kinetic mechanism; Escherichia coli [Sink 2016]
- 0.0055 mM for UDP-N-acetylmuramoyl-L-Ala; Escherichia coli [Michaud 1987]
- 0.006 mM for UDP-N-acetylmuramoyl-L-Ala; Escherichia coli [Kotnik 2007]
- 0.0073 mM for UDP-N-acetylmuramate-L-alanine (37°C); Escherichia coli [Kristan 2009]
- 0.0075 mM for UDP-N-acetylmuramoyl-L-Ala; Escherichia coli [Pratviel-Sosa 1991]
- 0.01 mM for dihydrouridine 5'-diphosphate-N-acetylmuramoyl-L-Ala; Escherichia coli [Michaud 1987]
- 0.012 mM for UDP-N-acetylmuramoyl L-alanine (pH 9.4, 37°C, N268A mutant protein); Escherichia coli [Bouhss 1999a]
- 0.016 mM for UDP-N-acetylmuramoyl L-alanine (pH 9.4, 37°C, N271A mutant protein); Escherichia coli [Bouhss 1999a]
- 0.03 mM for ATP (pH 9.4, 37°C, E157A mutant protein); Escherichia coli [Bouhss 1999a]
- 0.03 mM for UDP-N-acetylmuramoyl-L-Ala; Escherichia coli [Mengin-Lecreulx 1982]
- 0.04 mM for UDP-N-acetylmuramoyl L-alanine (pH 9.4, 37°C, H301A mutant protein); Escherichia coli [Bouhss 1999a]
- 0.041 mM for UDP-N-acetylmuramoyl-L-Ala (pH 8.8, 37°C); Staphylococcus aureus [Patin 2010]
- 0.044 mM for D-glutamate (pH 9.4, 37°C, D317A mutant protein); Escherichia coli [Bouhss 1999a]
- 0.046 mM for UDP-N-acetylmuramoyl L-alanine (pH 9.4, 37°C, K115A mutant protein); Escherichia coli [Bouhss 1999a]
- 0.053 mM for D-glutamate (pH 9.4, 37°C, N271A mutant protein); Escherichia coli [Bouhss 1999a]
- 0.053 mM for D-glutamate (pH 9.4, 37°C, Y194F mutant protein); Escherichia coli [Bouhss 1999a]
- 0.053 mM for UDP-N-acetylmuramoyl L-alanine (pH 9.4, 37°C, R425A mutant protein); Escherichia coli [Bouhss 1999a]
- 0.055 mM for D-Glu; Escherichia coli [Pratviel-Sosa 1991]
- 0.056 mM for D-glutamate (pH 9.4, 37°C, E157K mutant protein); Escherichia coli [Bouhss 1999a]
- 0.057 mM for UDP-N-acetylmuramoyl L-alanine (pH 9.4, 37°C, D317A mutant protein); Escherichia coli [Bouhss 1999a]
- 0.059 mM for UDP-N-acetylmuramoyl L-alanine (pH 9.4, 37°C, H183A mutant protein); Escherichia coli [Bouhss 1999a]
- 0.065 mM for UDP-N-acetylmuramoyl L-alanine (pH 9.4, 37°C, R302A mutant protein); Escherichia coli [Bouhss 1999a]
- 0.067 mM for D-glutamate (37°C); Escherichia coli [Kristan 2009]
- 0.074 mM for D-glutamate (pH 9.4, 37°C, R302A mutant protein); Escherichia coli [Bouhss 1999a]
- 0.084 mM for UDP-N-acetylmuramoyl L-alanine (pH 9.4, 37°C, D35A mutant protein); Escherichia coli [Bouhss 1999a]
- 0.085 mM for ATP (pH 9.4, 37°C, E157K mutant protein); Escherichia coli [Bouhss 1999a]
- 0.09 mM for D-Glu; Escherichia coli [Kotnik 2007]
- 0.095 mM for ATP; Escherichia coli [Kotnik 2007]
- 0.095 mM for D-glutamate (pH 9.4, 37°C, D35A mutant protein); Escherichia coli [Bouhss 1999a]
- 0.095 mM for D-glutamate (pH 9.4, 37°C, H301A mutant protein); Escherichia coli [Bouhss 1999a]
- 0.106 mM for ATP (37°C); Escherichia coli [Kristan 2009]
- 0.111 mM for UDP-N-acetylmuramoyl L-alanine (pH 9.4, 37°C, Y194F mutant protein); Escherichia coli [Bouhss 1999a]
- 0.114 mM for ATP (pH 9.4, 37°C, D35A mutant protein); Escherichia coli [Bouhss 1999a]
- 0.12 mM for UDP-N-acetylmuramoyl L-alanine (pH 9.4, 37°C, K198A mutant protein); Escherichia coli [Bouhss 1999a]
- 0.128 mM for D-glutamate (pH 9.4, 37°C, K115A mutant protein); Escherichia coli [Bouhss 1999a]
- 0.129 mM for ATP (pH 9.4, 37°C, K198F mutant protein); Escherichia coli [Bouhss 1999a]
- 0.13 mM for ATP (pH 9.4, 37°C, H183A mutant protein); Escherichia coli [Bouhss 1999a]
- 0.13 mM for D-Glu; Escherichia coli [Mengin-Lecreulx 1982]
- 0.13 mM for D-Glu (pH 8.8, 37°C); Staphylococcus aureus [Patin 2010]
- 0.135 mM for ATP (pH 9.4, 37°C, K198A mutant protein); Escherichia coli [Bouhss 1999a]
- 0.138 mM for ATP; Escherichia coli [Pratviel-Sosa 1991]
- 0.14 mM for ATP (pH 9.4, 37°C, N268A mutant protein); Escherichia coli [Bouhss 1999a]
- 0.14 mM for UDP-N-acetylmuramoyl L-alanine (pH 9.4, 37°C, K198F mutant protein); Escherichia coli [Bouhss 1999a]
- 0.144 mM for ATP (pH 9.4, 37°C, Y194F mutant protein); Escherichia coli [Bouhss 1999a]
- 0.153 mM for ATP (pH 9.4, 37°C, H301A mutant protein); Escherichia coli [Bouhss 1999a]
- 0.155 mM for D-Glu; Staphylococcus aureus [Nathenson 1964]
- 0.16 mM for UDP-N-acetylmuramoyl-Ala; Staphylococcus aureus [Nathenson 1964]
- 0.183 mM for ATP (pH 9.4, 37°C, R425A mutant protein); Escherichia coli [Bouhss 1999a]
- 0.185 mM for D-glutamate (pH 9.4, 37°C, K198A mutant protein); Escherichia coli [Bouhss 1999a]
- 0.2 mM for 1-phospho-N-acetylmuramoyl-L-Ala; Escherichia coli [Michaud 1987]
- 0.216 mM for D-glutamate (pH 9.4, 37°C, K198F mutant protein); Escherichia coli [Bouhss 1999a]
- 0.218 mM for UDP-N-acetylmuramoyl L-alanine (pH 9.4, 37°C, E157K mutant protein); Escherichia coli [Bouhss 1999a]
- 0.264 mM for D-glutamate (pH 9.4, 37°C, N268A mutant protein); Escherichia coli [Bouhss 1999a]
- 0.28 mM for D-Glu; Escherichia coli [Michaud 1987]
- 0.304 mM for UDP-N-acetylmuramoyl L-alanine (pH 9.4, 37°C, E157A mutant protein); Escherichia coli [Bouhss 1999a]
- 0.328 mM for ATP (pH 9.4, 37°C, K115A mutant protein); Escherichia coli [Bouhss 1999a]
- 0.806 mM for D-glutamate (pH 9.4, 37°C, H183A mutant protein); Escherichia coli [Bouhss 1999a]
- 1.58 mM for ATP (pH 9.4, 37°C, N271A mutant protein); Escherichia coli [Bouhss 1999a]
- 2 mM for ATP (pH 9.4, 37°C, R302A mutant protein); Escherichia coli [Bouhss 1999a]
- 2.18 mM for ATP (pH 9.4, 37°C, D317A mutant protein); Escherichia coli [Bouhss 1999a]
- 5.16 mM for D-glutamate (pH 9.4, 37°C, R425A mutant protein); Escherichia coli [Bouhss 1999a]
- 5.4 mM for ATP (pH 8.8, 37°C); Staphylococcus aureus [Patin 2010]

kcat:
- turnover of 6.55 at saturation concentrations of all the substrates: 5 mM ATP, 0.25 mM UDP-N-acetylmuramoyl L-alanine, 0.55 mM D-glutamate; Escherichia coli [Auger 1998]
- 0.0003 s-1 for D-glutamate (pH 9.4, 37°C, E157K mutant protein); Escherichia coli [Bouhss 1999a]
- 0.0004 s-1 for D-glutamate (pH 9.4, 37°C, H183A mutant protein); Escherichia coli [Bouhss 1999a]
- 0.004 s-1 for D-glutamate (pH 9.4, 37°C, K115A mutant protein); Escherichia coli [Bouhss 1999a]
- 0.012 s-1 for D-glutamate (pH 9.4, 37°C, K198F mutant protein); Escherichia coli [Bouhss 1999a]
- 0.016 s-1 for D-glutamate (pH 9.4, 37°C, K198A mutant protein); Escherichia coli [Bouhss 1999a]
- 0.022 s-1 for D-glutamate (pH 9.4, 37°C, D317A mutant protein); Escherichia coli [Bouhss 1999a]
- 0.093 s-1 for D-glutamate (pH 9.4, 37°C, Y194F mutant protein); Escherichia coli [Bouhss 1999a]
- 0.3 s-1 for D-glutamate (pH 9.4, 37°C, N271A mutant protein); Escherichia coli [Bouhss 1999a]
- 0.53 s-1 for D-glutamate (pH 9.4, 37°C, R425A mutant protein); Escherichia coli [Bouhss 1999a]
- 0.77 s-1 for D-glutamate (pH 9.4, 37°C, H301A mutant protein); Escherichia coli [Bouhss 1999a]
- 3-6 s-1 for D-glutamate (pH 9.4, 37°C, R302A mutant protein); Escherichia coli [Bouhss 1999a]
- 3.13 s-1 for D-glutamate (pH 9.4, 37°C, D35A mutant protein); Escherichia coli [Bouhss 1999a]
- 3.13 s-1 for D-glutamate (pH 9.4, 37°C, R302A mutant protein); Escherichia coli [Bouhss 1999a]
- 3.3 s-1 for D-glutamate (pH 9.4, 37°C, N268A mutant protein); Escherichia coli [Bouhss 1999a]
- 4.27 s-1 for D-glutamate (pH 9.4, 37°C, D35A mutant protein); Escherichia coli [Bouhss 1999a]
- 5.12 s-1 for D-glutamate (pH 9.4, 37°C, N268A mutant protein); Escherichia coli [Bouhss 1999a]
- 6.08 s-1 for D-glutamate (pH 9.4, 37°C, H301A mutant protein); Escherichia coli [Bouhss 1999a]
- 6.08 s-1 for D-glutamate (pH 9.4, 37°C, R425A mutant protein); Escherichia coli [Bouhss 1999a]

Specific activity:
- 0.213 µmol/min/mg; Staphylococcus aureus [Nathenson 1964]
- 0.261 µmol/min/mg (Escherichia coli JM83(pDML13)); Escherichia coli [Pratviel-Sosa 1991]
- 1.772 µmol/min/mg (37°C); Escherichia coli [Auger 1998]
- 1.92 µmol/min/mg (Escherichia coli JM83 (pMLD50)); Escherichia coli [Pratviel-Sosa 1991]
- 5 µmol/min/mg (25°C); Staphylococcus aureus [El-Sherbeini 1998]

Function:
- conformational changes of MurD occur upon ligand binding. Upon binding of ATP and UDP-N-acetyl-alpha-D-muramoyl-L-alanine, there is a closing rotation of the C-terminal domain, which does not occur before ATP is bound, targeted molecular dynamics simulation; Escherichia coli [Sink 2016]
- metabolism (the enzyme is involved in the peptidoglycan biosynthesis); Escherichia coli [Sink 2016]
- physiological function (MurD catalyzes the addition of D-glutamic acid to UDP-MurNAc-L-Ala, generating the dipeptide moiety L-Ala-D-Glu in peptidoglycan biosynthesis); Escherichia coli [Sink 2016]

Localisation:
- cytoplasm; Escherichia coli, Mycobacterium tuberculosis [Bertrand 1997, Thakur 2008, Bratkovic 2008, Sink 2016, Isa 2019]
- soluble; Bacillus subtilis [Reusch 1982]

Source tissue:
- spore; Bacillus subtilis [Reusch 1982]
- vegetative; Bacillus subtilis [Reusch 1982]
- vegetative (specific activity decays by 50% after the end of exponential cell division); Lysinibacillus sphaericus [Linnett 1974]

Post-translational modification:
- phosphoprotein (the mycobacterial eukaryotic-type serine/threonine kinase PknA transphosphorylates MurD); Mycobacterium tuberculosis [Thakur 2008]

Variants:
- D317A (reduced enzymatic activity with respect to the wild-type); Escherichia coli [Bouhss 1999a]
- D35A (reduced enzymatic activity with respect to the wild-type); Escherichia coli [Bouhss 1999a]
- E157A (reduced enzymatic activity with respect to the wild-type); Escherichia coli [Bouhss 1999a]
- E157K (reduced enzymatic activity with respect to the wild-type); Escherichia coli [Bouhss 1999a]
- H183A (reduced enzymatic activity with respect to the wild-type); Escherichia coli [Bouhss 1999a]
- H301A (reduced enzymatic activity with respect to the wild-type); Escherichia coli [Bouhss 1999a]
- K115A (reduced enzymatic activity with respect to the wild-type); Escherichia coli [Bouhss 1999a]
- K198A (reduced enzymatic activity with respect to the wild-type); Escherichia coli [Bouhss 1999a]
- K198F (reduced enzymatic activity with respect to the wild-type); Escherichia coli [Bouhss 1999a]
- N268A (reduced enzymatic activity with respect to the wild-type); Escherichia coli [Bouhss 1999a]
- N271A (reduced enzymatic activity with respect to the wild-type); Escherichia coli [Bouhss 1999a]
- R302A (reduced enzymatic activity with respect to the wild-type); Escherichia coli [Bouhss 1999a]
- R425A (reduced enzymatic activity with respect to the wild-type); Escherichia coli [Bouhss 1999a]
- TOF-123 (mutant enzyme TOF-95 is almost indistinguishable from wild type, glutamate-adding activity of mutant enzyme TOF-9 is about 17% of wild-type at 30 C and less at 43 C, no glutamate-adding activity can be detected in TOF-123 mutant enzyme, activity of mutant enzyme TOF-1 is marginally reduced to about 85% of wild type); Staphylococcus aureus [Good 1972]
- TOF-9 (mutant enzyme TOF-95 is almost indistinguishable from wild type, glutamate-adding activity of mutant enzyme TOF-9 is about 17% of wild-type at 30 C and less at 43 C, no glutamate-adding activity can be detected in TOF-123 mutant enzyme, activity of mutant enzyme TOF-1 is marginally reduced to about 85% of wild type); Staphylococcus aureus [Good 1972]
- TOF-95 (mutant enzyme TOF-95 is almost indistinguishable from wild type, glutamate-adding activity of mutant enzyme TOF-9 is about 17% of wild-type at 30 C and less at 43 C, no glutamate-adding activity can be detected in TOF-123 mutant enzyme, activity of mutant enzyme TOF-1 is marginally reduced to about 85% of wild type); Staphylococcus aureus [Good 1972]
- Y194F (reduced enzymatic activity with respect to the wild-type); Escherichia coli [Bouhss 1999a]

Subunits:
- all Mur ligases are topologically similar to each other, extremely flexible, and built of three domains connected by two hinges. Each domain binds one of the three substrates, i.e. ATP, growing nucleotide, or the appropriate amino acid; Escherichia coli [Bratkovic 2008]
- x * 46983, calculation from nucleotide sequence; Escherichia coli [Ikeda 1990]
- x * 51000, SDS-PAGE; Pseudomonas aeruginosa [Paradis-Bleau 2006]
- monomer (1 * 49300, calculated from amino acid sequence); Mycobacterium tuberculosis [Isa 2019]

Molecular weight:
- 46840 Da (mass spectrometry); Escherichia coli [Auger 1998]
- 46983 Da (x * 46983, calculation from nucleotide sequence); Escherichia coli [Ikeda 1990]
- 51000 Da (x * 51000, SDS-PAGE); Pseudomonas aeruginosa [Paradis-Bleau 2006]
- 52000 Da (gel filtration); Escherichia coli, Staphylococcus aureus [Michaud 1987, El-Sherbeini 1998]

pH optimum:
- 7.5 (assay at); Mycobacterium tuberculosis [Thakur 2008]
- 8 (assay at); Escherichia coli [Bratkovic 2008, Frlan 2008]
- 8.4-8.8; Staphylococcus aureus [Nathenson 1964]
- 8.4-9.6; Staphylococcus aureus [Patin 2010]
- 8.5-9; Staphylococcus aureus [Nathenson 1964]
- 8.8; Escherichia coli [Auger 1998]
- 8.9-9.2; Escherichia coli [Pratviel-Sosa 1991]
- 9.4; Escherichia coli [Bouhss 1999a]
- 9.4-10.5 (enzyme from spores); Bacillus subtilis [Reusch 1982]
- 9.5-10.5 (enzyme from vegetative cells); Bacillus subtilis [Reusch 1982]

Temperature optimum:
- 25 °C (assay at); Mycobacterium tuberculosis [Thakur 2008]
- 37 °C (assay at); Escherichia coli [Bratkovic 2008, Frlan 2008]

Storage:
- -18°C, 20-30% loss of activity; Staphylococcus aureus [Nathenson 1964]
- -20°C, 20 mM potassium phosphate, pH 7.0, 1 mM 2-mercaptoethanol, 0.1 mM MgCl2, several months, no loss of activity at high enzyme concentrations: 1-10 mg/ml; Escherichia coli [Auger 1998]
- -20°C, 20 mM potassium phosphate, pH 7.0, 1 mM dithiothreitol, 0.1 mM MgCl2, several months, no loss of activity at high enzyme concentrations: 1-10 mg/ml; Escherichia coli [Auger 1998]
- 8°C, 20 mM potassium phosphate, pH 7.0, 1 mM 2-mercaptoethanol, 0.1 mM MgCl2, 1 week, 30% loss of activity; Escherichia coli [Auger 1998]
- 8°C, 20 mM potassium phosphate, pH 7.0, 1 mM 2-mercaptoethanol, 0.1 mM MgCl2, sodium Hepes, 1 week, 35-43% loss of activity; Escherichia coli [Auger 1998]
- 8°C, 20 mM potassium phosphate, pH 7.0, 1 mM dithiothreitol, 0.1 mM MgCl2, 1 week, 30% loss of activity; Escherichia coli [Auger 1998]
- 8°C, 20 mM potassium phosphate, pH 7.0, 1 mM dithiothreitol, 0.1 mM MgCl2, sodium Hepes 1 week, 35-43% loss of activity; Escherichia coli [Auger 1998]
- 8°C, 20 mM potassium phosphate, pH 8.0, 1 mM 2-mercaptoethanol, 0.1 mM MgCl2, sodium Hepes, 1 week, 35-43% loss of activity; Escherichia coli [Auger 1998]
- 8°C, 20 mM potassium phosphate, pH 8.0, 1 mM dithiothreitol, 0.1 mM MgCl2, sodium Hepes 1 week, 35-43% loss of activity; Escherichia coli [Auger 1998]

Crystal structure:
- crystal structure of the complexes: MurD-UDP-N-acetylmurmoly-L-alanine -Mg2+ ADP, MurD-UDP-N-acetylmurmoly-L-alanine-D-glutamate and MurD-UDP-N-acetylmurmoly-L-alanine -Mn2+ ADP; Escherichia coli [Bertrand 1999]
- crystal structure of the enzyme in presence of its substrate UDP-N-acetylmuramoyl-L-Ala, at 1.9 A resolution; Escherichia coli [Bertrand 1997]
- crystal structure of the open enzyme where the C-terminal domain is rotated away from the N-terminal and central domains; Escherichia coli [Bertrand 2000]
- crystal structure of the open enzyme where the C-terminal domain is rotated away from the N-terminal and central domains, complexed with UDP-N-acetylmurmoly-L-alanine; Escherichia coli [Bertrand 2000]
- generation of MurD 3D models using crystal structures of PDB entries 1EEH and 2JFF as templates in Modeller9v7; Leptospira interrogans [Umamaheswari 2010]
- hanging-drop vapor diffusion technique; Escherichia coli [Auger 1998]
- in complex with inhibitor 4-[([6-[(4-cyano-2-fluorobenzyl)oxy]naphthalen-2-yl]sulfonyl)amino]cyclohexane-1,3-dicarboxylic acid. Only one stereoisomer is seen in the co-crystal structure. The absolute configuration of the crystallised compound is (1R,3R,4S).The carboxyl groups at positions 1 and 3 of the rigid cyclohexyl mimetic of D-glutamic acid occupy exactly the same position as the carboxyl groups of the product UDP-MurNAc-L-Ala-D-Glu. The carboxyl group at position 3 of the cyclohexyl ring of the inhibitor forms a charge-based interaction with N of Lys348, and is additionally hydrogen-bonded with a conserved water molecule, W38, which is further hydrogen-bonded to Ogamma of Thr321 and the carboxyl group of Asp182. The carboxyl group at position 1 of the cyclohexyl ring is held in place by hydrogen bonds with Ogamma of Ser415 and the backbone nitrogen of Phe422. The sulfonic group makes hydrogen bonds with His183 and water molecules W183, W242 and W415; Escherichia coli [Sosic 2011]
- moelcular docking of inhibitor 6_3_2-9_4-R16; Escherichia coli [Tomasic 2011b]
- purified free MurD and MurD complexed with the tetrahedral reaction intermediate, hanging drop vapor diffusion method, for free enzyme crystals: mixing of 0.002 ml of 3 mg/ml protein in 20 mM HEPES, pH 5.6, 1 mM DTT, and 1 mM NaN3, with 0.002 ml of reservoir solution containing 1.8 M (NH4)2SO4, 7% v/v 2-methyl-2,4-pentanediol, and 0.1 MMES, pH 5.6, 15°C, 48 h, for complexed enzyme crystals: mixing of 0.002 ml of 4 mg/ml protein in 20 mM HEPES, pH 7.4, 1 mM DTT, 1 mM NaN3, 5 mMAMP-PNP, and 1 mM UDP-N-acetyl-alpha-D-muramoyl-L-alanine, with 0.002 ml of reservoir solution containing 1.8 M Na-malonate, pH 7.0, 15°C, 48 h, X-ray diffraction structure determination and analysis at 1.84-1.90 A resolution; Escherichia coli [Sink 2016]
- structure of MurD in complex with (R,Z)-2-(3-((4-((2,4-dioxothiazolidin-5-ylidene)methyl)phenylamino)methyl)benzamido)pentanedioic acid; Escherichia coli [Zidar 2010]
- vapour-diffusion method and hanging-drop system, high resolution crystal structures of MurD in complexes with two novel inhibitors designed to mimic the transition state of the reaction, N-(6-butoxy-naphthalene-2-sulfonyl)-D-glutamic acid or N-(6-butoxy-naphthalene-2-sulfonyl)-Lglutamic acid; Escherichia coli [Kotnik 2007]

Enzyme: EC 6.3.2.9: UDP-N-acetylmuramoyl-L-alanine-D-glutamate ligase.

References:
[Linnett 1974] Linnett, P.E.; Tipper, D.J. Cell wall polymers of Bacillus sphaericus: activities of enzymes involved in peptidoglycan precursor synthesis during sporulation (1974), J. Bacteriol., 120, 342-354.
[Good 1972] Good, C.M.; Tipper, D.J. Conditional mutants of Staphylococcus aureus defective in cell wall precursor synthesis (1972), J. Bacteriol., 111, 231-241.
[Mengin-Lecreulx 1982] Mengin-Lecreulx, D.; Flouret, B.; Van Heijenoort, J. Cytoplasmic steps of peptidoglycan synthesis in Escherichia coli (1982), J. Bacteriol., 151, 1109-1117.
[Michaud 1987] Michaud, C.; Blanot, D.; Flouret, B.; van Heijenoort, J. Partial purification and specificity studies of the D-glutamate-adding and D-alanyl-D-alanine-adding enzymes from Escherichia coli K12 (1987), Eur. J. Biochem., 166, 631-637.
[Reusch 1982] Reusch, V.M.; Hale, S.G.; Hurly, B.J. Levels of cell wall enzymes in endospores and vegetative cells of Bacillus subtilis (1982), J. Bacteriol., 152, 1147-1153.
[Nathenson 1964] Nathenson, S.G.; Strominger, J.L.; Ito, E. Enzymatic synthesis of the peptide in bacterial uridine nucleotides. IV. Purification and properties of alpha-glutamic acid-adding enzyme (1964), J. Biol. Chem., 239, 1773-1776.
[Ikeda 1990] Ikeda, M.; Wachi, M.; Ishino, F.; Matsuhashi, M. Nucleotide sequence involving murD and an open reading frame ORF-Y spacing murF and ftsW in Escherichia coli (1990), Nucleic Acids Res., 18, 1058.
[Bertrand 1997] Bertrand, J.A.; Auger, G.; Fanchon, E.; Martin, L.; Blanot, D.; van Heijenoort, J.; Dideberg, O. Crystal structure of UDP-N-acetylmuramoyl-L-alanine:D-glutamate ligase from Escherichia coli (1997), EMBO J., 16, 3416-3425.
[Pratviel-Sosa 1991] Pratviel-Sosa, F.; Mengin-Lecreulx, D.; van Heijenoort, J. Over-production, purification and properties of the uridine diphosphate N-acetylmuramoyl-L-alanine:D-glutamate ligase from Escherichia coli (1991), Eur. J. Biochem., 202, 1169-1176.
[Bouhss 1999a] Bouhss, A.; Dementin, S.; Parquet, C.; Mengin-Lecreulx, D.; Bertrand, J.A.; Le Beller, D.; Dideberg, O.; van Heijenoort, J.; Blanot, D. Role of the ortholog and paralog amino acid invariants in the active site of the UDP-MurNAc-L-alanine:D-glutamate ligase (MurD) (1999), Biochemistry, 38, 12240-12247.
[El-Sherbeini 1998] El-Sherbeini, M.; Geissler, W.M.; Pittman, J.; Yuan, X.; Wong, K.K.; Pompliano, D.L. Cloning and expression of Staphylococcus aureus and Streptococcus pyogenes murD genes encoding uridine diphosphate N-acetylmuramoyl-L-alanine:D-glutamate ligases (1998), Gene, 210, 117-125.
[Bertrand 1999] Bertrand, J.A.; Auger, G.; Martin, L.; Fanchon, E.; Blanot, D.; Le Beller, D.; van Heijenoort, J.; Dideberg, O. Determination of the MurD mechanism through crystallographic analysis of enzyme complexes (1999), J. Mol. Biol., 289, 579-590.
[Bertrand 2000] Bertrand, J.A.; Fanchon, E.; Martin, L.; Chantalat, L.; Auger, G.; Blanot, D.; van Heijenoort, J.; Dideberg, O. "Open" structures of MurD: domain movements and structural similarities with folylpolyglutamate synthetase (2000), J. Mol. Biol., 301, 1257-1266.
[Auger 1998] Auger, G.; Martin, L.; Bertrand, J.; Ferrari, P.; Fanchon, E.; Vaganay, S.; Petillot, Y.; van Heijenoort, J.; Blanot, D.; Dideberg, O. Large-scale preparation, purification, and crystallization of UDP-N-acetylmuramoyl-L-alanine: D-glutamate ligase from Escherichia coli (1998), Protein Expr. Purif., 13, 23-29.
[Kotnik 2007] Kotnik, M.; Humljan, J.; Contreras-Martel, C.; Oblak, M.; Kristan, K.; Herve, M.; Blanot, D.; Urleb, U.; Gobec, S.; Dessen, A.; Solmajer, T. Structural and functional characterization of enantiomeric glutamic acid derivatives as potential transition state analogue inhibitors of MurD ligase (2007), J. Mol. Biol., 370, 107-115.
[Paradis-Bleau 2006] Paradis-Bleau, C.; Beaumont, M.; Boudreault, L.; Lloyd, A.; Sanschagrin, F.; Bugg, T.D.; Levesque, R.C. Selection of peptide inhibitors against the Pseudomonas aeruginosa MurD cell wall enzyme (2006), Peptides, 27, 1693-1700.
[Thakur 2008] Thakur, M.; Chakraborti, P.K. Ability of PknA, a mycobacterial eukaryotic-type serine/threonine kinase, to transphosphorylate MurD, a ligase involved in the process of peptidoglycan biosynthesis (2008), Biochem. J., 415, 27-33.
[Bratkovic 2008] Bratkovic, T.; Lunder, M.; Urleb, U.; Strukelj, B. Peptide inhibitors of MurD and MurE, essential enzymes of bacterial cell wall biosynthesis (2008), J. Basic Microbiol., 48, 202-206.
[Frlan 2008] Frlan, R.; Kovac, A.; Blanot, D.; Gobec, S.; Pecar, S.; Obreza, A. Design and synthesis of novel N-benzylidenesulfonohydrazide inhibitors of MurC and MurD as potential antibacterial agents (2008), Molecules, 13, 11-30.
[Turk 2009] Turk, S.; Kovac, A.; Boniface, A.; Bostock, J.M.; Chopra, I.; Blanot, D.; Gobec, S. Discovery of new inhibitors of the bacterial peptidoglycan biosynthesis enzymes MurD and MurF by structure-based virtual screening (2009), Bioorg. Med. Chem., 17, 1884-1889.
[Kristan 2009] Kristan, K.; Kotnik, M.; Oblak, M.; Urleb, U. New high-throughput fluorimetric assay for discovering inhibitors of UDP-N-acetylmuramyl-L-alanine: D-glutamate (MurD) ligase (2009), J. Biomol. Screen., 14, 412-418.
[Simcic 2009] Simcic, M.; Hodoscek, M.; Humljan, J.; Kristan, K.; Urleb, U.; Kocjan, D.; Grdadolnik, S.G. NMR and molecular dynamics study of the binding mode of naphthalene-N-sulfonyl-D-glutamic acid derivatives: novel MurD ligase inhibitors (2009), J. Med. Chem., 52, 2899-2908.
[Perdih 2009] Perdih, A.; Bren, U.; Solmajer, T. Binding free energy calculations of N-sulphonyl-glutamic acid inhibitors of MurD ligase (2009), J. Mol. Model., 15, 983-996.
[Patin 2010] Patin, D.; Boniface, A.; Kovac, A.; Hervé, M.; Dementin, S.; Barreteau, H.; Mengin-Lecreulx, D.; Blanot, D. Purification and biochemical characterization of Mur ligases from Staphylococcus aureus (2010), Biochimie, 92, 1793-1800.
[Sosic 2011] Sosic, I.; Barreteau, H.; Simcic, M.; Sink, R.; Cesar, J.; Zega, A.; Grdadolnik, S.G.; Contreras-Martel, C.; Dessen, A.; Amoroso, A.; Joris, B.; Blanot, D.; Gobec, S. Second-generation sulfonamide inhibitors of d-glutamic acid-adding enzyme: Activity optimisation with conformationally rigid analogues of D-glutamic acid (2011), Eur. J. Med. Chem., 46, 2880-2894.
[Tomasic 2011a] Tomasic, T.; Kovac, A.; Simcic, M.; Blanot, D.; Grdadolnik, S.G.; Gobec, S.; Kikelj, D.; Peterlin Masic, L. Novel 2-thioxothiazolidin-4-one inhibitors of bacterial MurD ligase targeting D-Glu- and diphosphate-binding sites (2011), Eur. J. Med. Chem., 46, 3964-3975.
[Umamaheswari 2010] Umamaheswari, A.; Pradhan, D.; Hemanthkumar, M. Virtual screening for potential inhibitors of homology modeled Leptospira interrogans MurD ligase (2010), J. Chem. Biol., 13, 175-187.
[Zidar 2010] Zidar, N.; Tomasic, T.; Sink, R.; Rupnik, V.; Kovac, A.; Turk, S.; Patin, D.; Blanot, D.; Contreras Martel, C.; Dessen, A.; Mueller Premru, M.; Zega, A.; Gobec, S.; Peterlin Masic, L.; Kikelj, D. Discovery of novel 5-benzylidenerhodanine and 5-benzylidenethiazolidine-2,4-dione inhibitors of MurD ligase (2010), J. Med. Chem., 53, 6584-6594.
[Tomasic 2011b] Tomasic, T.; Zidar, N.; Sink, R.; Kovac, A.; Blanot, D.; Contreras-Martel, C.; Dessen, A.; Muller-Premru, M.; Zega, A.; Gobec, S.; Kikelj, D.; Peterlin Masic, L. Structure-based design of a new series of D-glutamic acid based inhibitors of bacterial UDP-N-acetylmuramoyl-l-alanine:d-glutamate ligase (MurD) (2011), J. Med. Chem., 54, 4600-4610.
[Sink 2016] Sink, R.; Kotnik, M.; Zega, A.; Barreteau, H.; Gobec, S.; Blanot, D.; Dessen, A.; Contreras-Martel, C. Crystallographic study of peptidoglycan biosynthesis enzyme MurD: domain movement revisited (2016), PLoS ONE, 11, e0152075 .
[Isa 2019] Isa, M.A. Homology modeling and molecular dynamic simulation of UDP-N-acetylmuramoyl-L-alanine-D-glutamate ligase (MurD) from Mycobacterium tuberculosis H37Rv using in silico approach (2019), Comput. Biol. Chem., 78, 116-126.